yeast-GEM: SLIME reaction (part 1 of 2)
Organism: Saccharomyces cerevisiae S288C
188 reactions.

1. inositol-P-ceramide B' (C24) [Golgi] SLIME rxn
   inositol-P-ceramide B' (C24) [Golgi] => 0.910264 inositol-P-ceramide backbone [Golgi] + 0.284483 C18:0 chain [cytoplasm] + 0.368644 C24:0 chain [cytoplasm]
   Note: pseudo-reaction part of the SLIMEr formalism (PR #112); units in mg/gDWh

2. lipid chain pseudoreaction
   0.00808584 C16:0 chain + 0.0237302 C16:1 chain + 0.00226632 C18:0 chain + 0.00870664 C18:1 chain => lipid chain  (cytoplasm)
   Note: pseudo-reaction part of the SLIMEr formalism (PR #112); units in mg/gDWh

3. inositol-P-ceramide B' (C26) [Golgi] SLIME rxn
   inositol-P-ceramide B' (C26) [Golgi] => 0.938317 inositol-P-ceramide backbone [Golgi] + 0.284483 C18:0 chain [cytoplasm] + 0.396698 C26:0 chain [cytoplasm]
   Note: pseudo-reaction part of the SLIMEr formalism (PR #112); units in mg/gDWh

4. inositol-P-ceramide C (C24) [Golgi] SLIME rxn
   inositol-P-ceramide C (C24) [Golgi] => 0.926263 inositol-P-ceramide backbone [Golgi] + 0.284483 C18:0 chain [cytoplasm] + 0.368644 C24:0 chain [cytoplasm]
   Note: pseudo-reaction part of the SLIMEr formalism (PR #112); units in mg/gDWh

5. inositol-P-ceramide C (C26) [Golgi] SLIME rxn
   inositol-P-ceramide C (C26) [Golgi] => 0.954317 inositol-P-ceramide backbone [Golgi] + 0.284483 C18:0 chain [cytoplasm] + 0.396698 C26:0 chain [cytoplasm]
   Note: pseudo-reaction part of the SLIMEr formalism (PR #112); units in mg/gDWh

6. inositol-P-ceramide A (C24) [Golgi] SLIME rxn
   inositol-P-ceramide A (C24) [Golgi] => 0.894264 inositol-P-ceramide backbone [Golgi] + 0.284483 C18:0 chain [cytoplasm] + 0.368644 C24:0 chain [cytoplasm]
   Note: pseudo-reaction part of the SLIMEr formalism (PR #112); units in mg/gDWh

7. inositol-P-ceramide A (C26) [Golgi] SLIME rxn
   inositol-P-ceramide A (C26) [Golgi] => 0.922318 inositol-P-ceramide backbone [Golgi] + 0.284483 C18:0 chain [cytoplasm] + 0.396698 C26:0 chain [cytoplasm]
   Note: pseudo-reaction part of the SLIMEr formalism (PR #112); units in mg/gDWh

8. inositol-P-ceramide B (C24) [Golgi] SLIME rxn
   inositol-P-ceramide B (C24) [Golgi] => 0.910264 inositol-P-ceramide backbone [Golgi] + 0.284483 C18:0 chain [cytoplasm] + 0.368644 C24:0 chain [cytoplasm]
   Note: pseudo-reaction part of the SLIMEr formalism (PR #112); units in mg/gDWh

9. inositol-P-ceramide B (C26) [Golgi] SLIME rxn
   inositol-P-ceramide B (C26) [Golgi] => 0.938317 inositol-P-ceramide backbone [Golgi] + 0.284483 C18:0 chain [cytoplasm] + 0.396698 C26:0 chain [cytoplasm]
   Note: pseudo-reaction part of the SLIMEr formalism (PR #112); units in mg/gDWh

10. inositol-P-ceramide D (C24) [Golgi] SLIME rxn
   inositol-P-ceramide D (C24) [Golgi] => 0.942262 inositol-P-ceramide backbone [Golgi] + 0.284483 C18:0 chain [cytoplasm] + 0.368644 C24:0 chain [cytoplasm]
   Note: pseudo-reaction part of the SLIMEr formalism (PR #112); units in mg/gDWh

11. inositol-P-ceramide D (C26) [Golgi] SLIME rxn
   inositol-P-ceramide D (C26) [Golgi] => 0.970316 inositol-P-ceramide backbone [Golgi] + 0.284483 C18:0 chain [cytoplasm] + 0.396698 C26:0 chain [cytoplasm]
   Note: pseudo-reaction part of the SLIMEr formalism (PR #112); units in mg/gDWh

12. inositol phosphomannosylinositol phosphoceramide A (C24) [Golgi] SLIME rxn
   inositol phosphomannosylinositol phosphoceramide A (C24) [Golgi] => 1.29853 inositol phosphomannosylinositol phosphoceramide backbone [Golgi] + 0.284483 C18:0 chain [cytoplasm] + 0.368644 C24:0 chain [cytoplasm]
   Note: pseudo-reaction part of the SLIMEr formalism (PR #112); units in mg/gDWh

13. inositol phosphomannosylinositol phosphoceramide A (C26) [Golgi] SLIME rxn
   inositol phosphomannosylinositol phosphoceramide A (C26) [Golgi] => 1.32658 inositol phosphomannosylinositol phosphoceramide backbone [Golgi] + 0.284483 C18:0 chain [cytoplasm] + 0.396698 C26:0 chain [cytoplasm]
   Note: pseudo-reaction part of the SLIMEr formalism (PR #112); units in mg/gDWh

14. inositol phosphomannosylinositol phosphoceramide B' (C24) [Golgi] SLIME rxn
   inositol phosphomannosylinositol phosphoceramide B' (C24) [Golgi] => 1.31453 inositol phosphomannosylinositol phosphoceramide backbone [Golgi] + 0.284483 C18:0 chain [cytoplasm] + 0.368644 C24:0 chain [cytoplasm]
   Note: pseudo-reaction part of the SLIMEr formalism (PR #112); units in mg/gDWh

15. inositol phosphomannosylinositol phosphoceramide B' (C26) [Golgi] SLIME rxn
   inositol phosphomannosylinositol phosphoceramide B' (C26) [Golgi] => 1.34258 inositol phosphomannosylinositol phosphoceramide backbone [Golgi] + 0.284483 C18:0 chain [cytoplasm] + 0.396698 C26:0 chain [cytoplasm]
   Note: pseudo-reaction part of the SLIMEr formalism (PR #112); units in mg/gDWh

16. inositol phosphomannosylinositol phosphoceramide B (C24) [Golgi] SLIME rxn
   inositol phosphomannosylinositol phosphoceramide B (C24) [Golgi] => 1.31453 inositol phosphomannosylinositol phosphoceramide backbone [Golgi] + 0.284483 C18:0 chain [cytoplasm] + 0.368644 C24:0 chain [cytoplasm]
   Note: pseudo-reaction part of the SLIMEr formalism (PR #112); units in mg/gDWh

17. inositol phosphomannosylinositol phosphoceramide B (C26) [Golgi] SLIME rxn
   inositol phosphomannosylinositol phosphoceramide B (C26) [Golgi] => 1.34258 inositol phosphomannosylinositol phosphoceramide backbone [Golgi] + 0.284483 C18:0 chain [cytoplasm] + 0.396698 C26:0 chain [cytoplasm]
   Note: pseudo-reaction part of the SLIMEr formalism (PR #112); units in mg/gDWh

18. inositol phosphomannosylinositol phosphoceramide C (C24) [Golgi] SLIME rxn
   inositol phosphomannosylinositol phosphoceramide C (C24) [Golgi] => 1.33053 inositol phosphomannosylinositol phosphoceramide backbone [Golgi] + 0.284483 C18:0 chain [cytoplasm] + 0.368644 C24:0 chain [cytoplasm]
   Note: pseudo-reaction part of the SLIMEr formalism (PR #112); units in mg/gDWh

19. inositol phosphomannosylinositol phosphoceramide C (C26) [Golgi] SLIME rxn
   inositol phosphomannosylinositol phosphoceramide C (C26) [Golgi] => 1.35858 inositol phosphomannosylinositol phosphoceramide backbone [Golgi] + 0.284483 C18:0 chain [cytoplasm] + 0.396698 C26:0 chain [cytoplasm]
   Note: pseudo-reaction part of the SLIMEr formalism (PR #112); units in mg/gDWh

20. inositol phosphomannosylinositol phosphoceramide D (C24) [Golgi] SLIME rxn
   inositol phosphomannosylinositol phosphoceramide D (C24) [Golgi] => 1.34653 inositol phosphomannosylinositol phosphoceramide backbone [Golgi] + 0.284483 C18:0 chain [cytoplasm] + 0.368644 C24:0 chain [cytoplasm]
   Note: pseudo-reaction part of the SLIMEr formalism (PR #112); units in mg/gDWh

21. inositol phosphomannosylinositol phosphoceramide D (C26) [Golgi] SLIME rxn
   inositol phosphomannosylinositol phosphoceramide D (C26) [Golgi] => 1.37458 inositol phosphomannosylinositol phosphoceramide backbone [Golgi] + 0.284483 C18:0 chain [cytoplasm] + 0.396698 C26:0 chain [cytoplasm]
   Note: pseudo-reaction part of the SLIMEr formalism (PR #112); units in mg/gDWh

22. mannosylinositol phosphorylceramide B' (C24) [Golgi] SLIME rxn
   mannosylinositol phosphorylceramide B' (C24) [Golgi] => 1.07241 mannosylinositol phosphorylceramide backbone [Golgi] + 0.284483 C18:0 chain [cytoplasm] + 0.368644 C24:0 chain [cytoplasm]
   Note: pseudo-reaction part of the SLIMEr formalism (PR #112); units in mg/gDWh

23. mannosylinositol phosphorylceramide B' (C26) [Golgi] SLIME rxn
   mannosylinositol phosphorylceramide B' (C26) [Golgi] => 1.10046 mannosylinositol phosphorylceramide backbone [Golgi] + 0.284483 C18:0 chain [cytoplasm] + 0.396698 C26:0 chain [cytoplasm]
   Note: pseudo-reaction part of the SLIMEr formalism (PR #112); units in mg/gDWh

24. mannosylinositol phosphorylceramide C (C24) [Golgi] SLIME rxn
   mannosylinositol phosphorylceramide C (C24) [Golgi] => 1.08841 mannosylinositol phosphorylceramide backbone [Golgi] + 0.284483 C18:0 chain [cytoplasm] + 0.368644 C24:0 chain [cytoplasm]
   Note: pseudo-reaction part of the SLIMEr formalism (PR #112); units in mg/gDWh

25. mannosylinositol phosphorylceramide C (C26) [Golgi] SLIME rxn
   mannosylinositol phosphorylceramide C (C26) [Golgi] => 1.11646 mannosylinositol phosphorylceramide backbone [Golgi] + 0.284483 C18:0 chain [cytoplasm] + 0.396698 C26:0 chain [cytoplasm]
   Note: pseudo-reaction part of the SLIMEr formalism (PR #112); units in mg/gDWh

26. mannosylinositol phosphorylceramide A (C24) [Golgi] SLIME rxn
   mannosylinositol phosphorylceramide A (C24) [Golgi] => 1.05641 mannosylinositol phosphorylceramide backbone [Golgi] + 0.284483 C18:0 chain [cytoplasm] + 0.368644 C24:0 chain [cytoplasm]
   Note: pseudo-reaction part of the SLIMEr formalism (PR #112); units in mg/gDWh

27. mannosylinositol phosphorylceramide A (C26) [Golgi] SLIME rxn
   mannosylinositol phosphorylceramide A (C26) [Golgi] => 1.08446 mannosylinositol phosphorylceramide backbone [Golgi] + 0.284483 C18:0 chain [cytoplasm] + 0.396698 C26:0 chain [cytoplasm]
   Note: pseudo-reaction part of the SLIMEr formalism (PR #112); units in mg/gDWh

28. mannosylinositol phosphorylceramide B (C24) [Golgi] SLIME rxn
   mannosylinositol phosphorylceramide B (C24) [Golgi] => 1.07241 mannosylinositol phosphorylceramide backbone [Golgi] + 0.284483 C18:0 chain [cytoplasm] + 0.368644 C24:0 chain [cytoplasm]
   Note: pseudo-reaction part of the SLIMEr formalism (PR #112); units in mg/gDWh

29. mannosylinositol phosphorylceramide B (C26) [Golgi] SLIME rxn
   mannosylinositol phosphorylceramide B (C26) [Golgi] => 1.10046 mannosylinositol phosphorylceramide backbone [Golgi] + 0.284483 C18:0 chain [cytoplasm] + 0.396698 C26:0 chain [cytoplasm]
   Note: pseudo-reaction part of the SLIMEr formalism (PR #112); units in mg/gDWh

30. mannosylinositol phosphorylceramide D (C24) [Golgi] SLIME rxn
   mannosylinositol phosphorylceramide D (C24) [Golgi] => 1.1044 mannosylinositol phosphorylceramide backbone [Golgi] + 0.284483 C18:0 chain [cytoplasm] + 0.368644 C24:0 chain [cytoplasm]
   Note: pseudo-reaction part of the SLIMEr formalism (PR #112); units in mg/gDWh

31. mannosylinositol phosphorylceramide D (C26) [Golgi] SLIME rxn
   mannosylinositol phosphorylceramide D (C26) [Golgi] => 1.13246 mannosylinositol phosphorylceramide backbone [Golgi] + 0.284483 C18:0 chain [cytoplasm] + 0.396698 C26:0 chain [cytoplasm]
   Note: pseudo-reaction part of the SLIMEr formalism (PR #112); units in mg/gDWh

32. 1-phosphatidyl-1D-myo-inositol (1-16:0, 2-16:1) [cytoplasm] SLIME rxn
   1-phosphatidyl-1D-myo-inositol (1-16:0, 2-16:1) => 0.809028 1-phosphatidyl-1D-myo-inositol backbone + 0.256429 C16:0 chain + 0.254413 C16:1 chain  (cytoplasm)
   Note: pseudo-reaction part of the SLIMEr formalism (PR #112); units in mg/gDWh

33. lipid backbone pseudoreaction
   0.0069103 1-phosphatidyl-1D-myo-inositol backbone + 0.0265829 ergosterol + 0.0068058 ergosterol ester backbone + 0.0014801 fatty acid backbone + 0.0059508 phosphatidyl-L-serine backbone + 0.025783 phosphatidylcholine backbone + 0.0069293 phosphatidylethanolamine backbone + 0.0068571 triglyceride backbone => lipid backbone  (cytoplasm)
   Note: pseudo-reaction part of the SLIMEr formalism (PR #112); units in mg/gDWh

34. 1-phosphatidyl-1D-myo-inositol (1-16:1, 2-16:1) [cytoplasm] SLIME rxn
   1-phosphatidyl-1D-myo-inositol (1-16:1, 2-16:1) => 0.807012 1-phosphatidyl-1D-myo-inositol backbone + 0.508826 C16:1 chain  (cytoplasm)
   Note: pseudo-reaction part of the SLIMEr formalism (PR #112); units in mg/gDWh

35. 1-phosphatidyl-1D-myo-inositol (1-18:0, 2-16:1) [cytoplasm] SLIME rxn
   1-phosphatidyl-1D-myo-inositol (1-18:0, 2-16:1) => 0.837082 1-phosphatidyl-1D-myo-inositol backbone + 0.254413 C16:1 chain + 0.284483 C18:0 chain  (cytoplasm)
   Note: pseudo-reaction part of the SLIMEr formalism (PR #112); units in mg/gDWh

36. 1-phosphatidyl-1D-myo-inositol (1-18:1, 2-16:1) [cytoplasm] SLIME rxn
   1-phosphatidyl-1D-myo-inositol (1-18:1, 2-16:1) => 0.835066 1-phosphatidyl-1D-myo-inositol backbone + 0.254413 C16:1 chain + 0.282467 C18:1 chain  (cytoplasm)
   Note: pseudo-reaction part of the SLIMEr formalism (PR #112); units in mg/gDWh

37. 1-phosphatidyl-1D-myo-inositol (1-16:0, 2-18:1) [cytoplasm] SLIME rxn
   1-phosphatidyl-1D-myo-inositol (1-16:0, 2-18:1) => 0.837082 1-phosphatidyl-1D-myo-inositol backbone + 0.256429 C16:0 chain + 0.282467 C18:1 chain  (cytoplasm)
   Note: pseudo-reaction part of the SLIMEr formalism (PR #112); units in mg/gDWh

38. 1-phosphatidyl-1D-myo-inositol (1-16:1, 2-18:1) [cytoplasm] SLIME rxn
   1-phosphatidyl-1D-myo-inositol (1-16:1, 2-18:1) => 0.835066 1-phosphatidyl-1D-myo-inositol backbone + 0.254413 C16:1 chain + 0.282467 C18:1 chain  (cytoplasm)
   Note: pseudo-reaction part of the SLIMEr formalism (PR #112); units in mg/gDWh

39. 1-phosphatidyl-1D-myo-inositol (1-18:0, 2-18:1) [cytoplasm] SLIME rxn
   1-phosphatidyl-1D-myo-inositol (1-18:0, 2-18:1) => 0.865136 1-phosphatidyl-1D-myo-inositol backbone + 0.284483 C18:0 chain + 0.282467 C18:1 chain  (cytoplasm)
   Note: pseudo-reaction part of the SLIMEr formalism (PR #112); units in mg/gDWh

40. 1-phosphatidyl-1D-myo-inositol (1-18:1, 2-18:1) [cytoplasm] SLIME rxn
   1-phosphatidyl-1D-myo-inositol (1-18:1, 2-18:1) => 0.86312 1-phosphatidyl-1D-myo-inositol backbone + 0.564934 C18:1 chain  (cytoplasm)
   Note: pseudo-reaction part of the SLIMEr formalism (PR #112); units in mg/gDWh

41. ergosteryl palmitoleate [endoplasmic reticulum membrane] SLIME rxn
   ergosteryl palmitoleate [endoplasmic reticulum membrane] => 0.633054 ergosterol ester backbone [endoplasmic reticulum membrane] + 0.254413 C16:1 chain [cytoplasm]
   Note: pseudo-reaction part of the SLIMEr formalism (PR #112); units in mg/gDWh

42. ergosteryl oleate [endoplasmic reticulum membrane] SLIME rxn
   ergosteryl oleate [endoplasmic reticulum membrane] => 0.661108 ergosterol ester backbone [endoplasmic reticulum membrane] + 0.282467 C18:1 chain [cytoplasm]
   Note: pseudo-reaction part of the SLIMEr formalism (PR #112); units in mg/gDWh

43. palmitate [cytoplasm] SLIME rxn
   H+ + palmitate => 0.255421 fatty acid backbone + 0.256429 C16:0 chain  (cytoplasm)
   Note: pseudo-reaction part of the SLIMEr formalism (PR #112); units in mg/gDWh

44. palmitoleate [cytoplasm] SLIME rxn
   H+ + palmitoleate => 0.253405 fatty acid backbone + 0.254413 C16:1 chain  (cytoplasm)
   Note: pseudo-reaction part of the SLIMEr formalism (PR #112); units in mg/gDWh

45. stearate [cytoplasm] SLIME rxn
   H+ + stearate => 0.283475 fatty acid backbone + 0.284483 C18:0 chain  (cytoplasm)
   Note: pseudo-reaction part of the SLIMEr formalism (PR #112); units in mg/gDWh

46. oleate [cytoplasm] SLIME rxn
   H+ + oleate => 0.281459 fatty acid backbone + 0.282467 C18:1 chain  (cytoplasm)
   Note: pseudo-reaction part of the SLIMEr formalism (PR #112); units in mg/gDWh

47. phosphatidyl-L-serine (1-16:0, 2-16:1) [endoplasmic reticulum membrane] SLIME rxn
   phosphatidyl-L-serine (1-16:0, 2-16:1) [endoplasmic reticulum membrane] => 0.733964 phosphatidyl-L-serine backbone [endoplasmic reticulum membrane] + 0.256429 C16:0 chain [cytoplasm] + 0.254413 C16:1 chain [cytoplasm]
   Note: pseudo-reaction part of the SLIMEr formalism (PR #112); units in mg/gDWh

48. phosphatidyl-L-serine (1-16:1, 2-16:1) [endoplasmic reticulum membrane] SLIME rxn
   phosphatidyl-L-serine (1-16:1, 2-16:1) [endoplasmic reticulum membrane] => 0.731948 phosphatidyl-L-serine backbone [endoplasmic reticulum membrane] + 0.508826 C16:1 chain [cytoplasm]
   Note: pseudo-reaction part of the SLIMEr formalism (PR #112); units in mg/gDWh

49. phosphatidyl-L-serine (1-18:0, 2-16:1) [endoplasmic reticulum membrane] SLIME rxn
   phosphatidyl-L-serine (1-18:0, 2-16:1) [endoplasmic reticulum membrane] => 0.762018 phosphatidyl-L-serine backbone [endoplasmic reticulum membrane] + 0.254413 C16:1 chain [cytoplasm] + 0.284483 C18:0 chain [cytoplasm]
   Note: pseudo-reaction part of the SLIMEr formalism (PR #112); units in mg/gDWh

50. phosphatidyl-L-serine (1-18:1, 2-16:1) [endoplasmic reticulum membrane] SLIME rxn
   phosphatidyl-L-serine (1-18:1, 2-16:1) [endoplasmic reticulum membrane] => 0.760002 phosphatidyl-L-serine backbone [endoplasmic reticulum membrane] + 0.254413 C16:1 chain [cytoplasm] + 0.282467 C18:1 chain [cytoplasm]
   Note: pseudo-reaction part of the SLIMEr formalism (PR #112); units in mg/gDWh

51. phosphatidyl-L-serine (1-16:0, 2-18:1) [endoplasmic reticulum membrane] SLIME rxn
   phosphatidyl-L-serine (1-16:0, 2-18:1) [endoplasmic reticulum membrane] => 0.762018 phosphatidyl-L-serine backbone [endoplasmic reticulum membrane] + 0.256429 C16:0 chain [cytoplasm] + 0.282467 C18:1 chain [cytoplasm]
   Note: pseudo-reaction part of the SLIMEr formalism (PR #112); units in mg/gDWh

52. phosphatidyl-L-serine (1-16:1, 2-18:1) [endoplasmic reticulum membrane] SLIME rxn
   phosphatidyl-L-serine (1-16:1, 2-18:1) [endoplasmic reticulum membrane] => 0.760002 phosphatidyl-L-serine backbone [endoplasmic reticulum membrane] + 0.254413 C16:1 chain [cytoplasm] + 0.282467 C18:1 chain [cytoplasm]
   Note: pseudo-reaction part of the SLIMEr formalism (PR #112); units in mg/gDWh

53. phosphatidyl-L-serine (1-18:0, 2-18:1) [endoplasmic reticulum membrane] SLIME rxn
   phosphatidyl-L-serine (1-18:0, 2-18:1) [endoplasmic reticulum membrane] => 0.790072 phosphatidyl-L-serine backbone [endoplasmic reticulum membrane] + 0.284483 C18:0 chain [cytoplasm] + 0.282467 C18:1 chain [cytoplasm]
   Note: pseudo-reaction part of the SLIMEr formalism (PR #112); units in mg/gDWh

54. phosphatidyl-L-serine (1-18:1, 2-18:1) [endoplasmic reticulum membrane] SLIME rxn
   phosphatidyl-L-serine (1-18:1, 2-18:1) [endoplasmic reticulum membrane] => 0.788056 phosphatidyl-L-serine backbone [endoplasmic reticulum membrane] + 0.564934 C18:1 chain [cytoplasm]
   Note: pseudo-reaction part of the SLIMEr formalism (PR #112); units in mg/gDWh

55. phosphatidylcholine (1-16:0, 2-16:1) [endoplasmic reticulum membrane] SLIME rxn
   phosphatidylcholine (1-16:0, 2-16:1) [endoplasmic reticulum membrane] => 0.732035 phosphatidylcholine backbone [endoplasmic reticulum membrane] + 0.256429 C16:0 chain [cytoplasm] + 0.254413 C16:1 chain [cytoplasm]
   Note: pseudo-reaction part of the SLIMEr formalism (PR #112); units in mg/gDWh

56. phosphatidylcholine (1-16:1, 2-16:1) [endoplasmic reticulum membrane] SLIME rxn
   phosphatidylcholine (1-16:1, 2-16:1) [endoplasmic reticulum membrane] => 0.730019 phosphatidylcholine backbone [endoplasmic reticulum membrane] + 0.508826 C16:1 chain [cytoplasm]
   Note: pseudo-reaction part of the SLIMEr formalism (PR #112); units in mg/gDWh

57. phosphatidylcholine (1-18:0, 2-16:1) [endoplasmic reticulum membrane] SLIME rxn
   phosphatidylcholine (1-18:0, 2-16:1) [endoplasmic reticulum membrane] => 0.744089 phosphatidylcholine backbone [endoplasmic reticulum membrane] + 0.254413 C16:1 chain [cytoplasm] + 0.284483 C18:0 chain [cytoplasm]
   Note: pseudo-reaction part of the SLIMEr formalism (PR #112); units in mg/gDWh

58. phosphatidylcholine (1-18:1, 2-16:1) [endoplasmic reticulum membrane] SLIME rxn
   phosphatidylcholine (1-18:1, 2-16:1) [endoplasmic reticulum membrane] => 0.742074 phosphatidylcholine backbone [endoplasmic reticulum membrane] + 0.254413 C16:1 chain [cytoplasm] + 0.282467 C18:1 chain [cytoplasm]
   Note: pseudo-reaction part of the SLIMEr formalism (PR #112); units in mg/gDWh

59. phosphatidylcholine (1-16:0, 2-18:1) [endoplasmic reticulum membrane] SLIME rxn
   phosphatidylcholine (1-16:0, 2-18:1) [endoplasmic reticulum membrane] => 0.760089 phosphatidylcholine backbone [endoplasmic reticulum membrane] + 0.256429 C16:0 chain [cytoplasm] + 0.282467 C18:1 chain [cytoplasm]
   Note: pseudo-reaction part of the SLIMEr formalism (PR #112); units in mg/gDWh

60. phosphatidylcholine (1-16:1, 2-18:1) [endoplasmic reticulum membrane] SLIME rxn
   phosphatidylcholine (1-16:1, 2-18:1) [endoplasmic reticulum membrane] => 0.758073 phosphatidylcholine backbone [endoplasmic reticulum membrane] + 0.254413 C16:1 chain [cytoplasm] + 0.282467 C18:1 chain [cytoplasm]
   Note: pseudo-reaction part of the SLIMEr formalism (PR #112); units in mg/gDWh

61. phosphatidylcholine (1-18:0, 2-18:1) [endoplasmic reticulum membrane] SLIME rxn
   phosphatidylcholine (1-18:0, 2-18:1) [endoplasmic reticulum membrane] => 0.772143 phosphatidylcholine backbone [endoplasmic reticulum membrane] + 0.284483 C18:0 chain [cytoplasm] + 0.282467 C18:1 chain [cytoplasm]
   Note: pseudo-reaction part of the SLIMEr formalism (PR #112); units in mg/gDWh

62. phosphatidylcholine (1-18:1, 2-18:1) [endoplasmic reticulum membrane] SLIME rxn
   phosphatidylcholine (1-18:1, 2-18:1) [endoplasmic reticulum membrane] => 0.770127 phosphatidylcholine backbone [endoplasmic reticulum membrane] + 0.564934 C18:1 chain [cytoplasm]
   Note: pseudo-reaction part of the SLIMEr formalism (PR #112); units in mg/gDWh

63. phosphatidylethanolamine (1-16:0, 2-16:1) [endoplasmic reticulum membrane] SLIME rxn
   phosphatidylethanolamine (1-16:0, 2-16:1) [endoplasmic reticulum membrane] => 0.689954 phosphatidylethanolamine backbone [endoplasmic reticulum membrane] + 0.256429 C16:0 chain [cytoplasm] + 0.254413 C16:1 chain [cytoplasm]
   Note: pseudo-reaction part of the SLIMEr formalism (PR #112); units in mg/gDWh

64. phosphatidylethanolamine (1-16:1, 2-16:1) [endoplasmic reticulum membrane] SLIME rxn
   phosphatidylethanolamine (1-16:1, 2-16:1) [endoplasmic reticulum membrane] => 0.687939 phosphatidylethanolamine backbone [endoplasmic reticulum membrane] + 0.508826 C16:1 chain [cytoplasm]
   Note: pseudo-reaction part of the SLIMEr formalism (PR #112); units in mg/gDWh

65. phosphatidylethanolamine (1-18:0, 2-16:1) [endoplasmic reticulum membrane] SLIME rxn
   phosphatidylethanolamine (1-18:0, 2-16:1) [endoplasmic reticulum membrane] => 0.718008 phosphatidylethanolamine backbone [endoplasmic reticulum membrane] + 0.254413 C16:1 chain [cytoplasm] + 0.284483 C18:0 chain [cytoplasm]
   Note: pseudo-reaction part of the SLIMEr formalism (PR #112); units in mg/gDWh

66. phosphatidylethanolamine (1-18:1, 2-16:1) [endoplasmic reticulum membrane] SLIME rxn
   phosphatidylethanolamine (1-18:1, 2-16:1) [endoplasmic reticulum membrane] => 0.715992 phosphatidylethanolamine backbone [endoplasmic reticulum membrane] + 0.254413 C16:1 chain [cytoplasm] + 0.282467 C18:1 chain [cytoplasm]
   Note: pseudo-reaction part of the SLIMEr formalism (PR #112); units in mg/gDWh

67. phosphatidylethanolamine (1-16:0, 2-18:1) [endoplasmic reticulum membrane] SLIME rxn
   phosphatidylethanolamine (1-16:0, 2-18:1) [endoplasmic reticulum membrane] => 0.718008 phosphatidylethanolamine backbone [endoplasmic reticulum membrane] + 0.256429 C16:0 chain [cytoplasm] + 0.282467 C18:1 chain [cytoplasm]
   Note: pseudo-reaction part of the SLIMEr formalism (PR #112); units in mg/gDWh

68. phosphatidylethanolamine (1-16:1, 2-18:1) [endoplasmic reticulum membrane] SLIME rxn
   phosphatidylethanolamine (1-16:1, 2-18:1) [endoplasmic reticulum membrane] => 0.715992 phosphatidylethanolamine backbone [endoplasmic reticulum membrane] + 0.254413 C16:1 chain [cytoplasm] + 0.282467 C18:1 chain [cytoplasm]
   Note: pseudo-reaction part of the SLIMEr formalism (PR #112); units in mg/gDWh

69. phosphatidylethanolamine (1-18:0, 2-18:1) [endoplasmic reticulum membrane] SLIME rxn
   phosphatidylethanolamine (1-18:0, 2-18:1) [endoplasmic reticulum membrane] => 0.746062 phosphatidylethanolamine backbone [endoplasmic reticulum membrane] + 0.284483 C18:0 chain [cytoplasm] + 0.282467 C18:1 chain [cytoplasm]
   Note: pseudo-reaction part of the SLIMEr formalism (PR #112); units in mg/gDWh

70. phosphatidylethanolamine (1-18:1, 2-18:1) [endoplasmic reticulum membrane] SLIME rxn
   phosphatidylethanolamine (1-18:1, 2-18:1) [endoplasmic reticulum membrane] => 0.744046 phosphatidylethanolamine backbone [endoplasmic reticulum membrane] + 0.564934 C18:1 chain [cytoplasm]
   Note: pseudo-reaction part of the SLIMEr formalism (PR #112); units in mg/gDWh

71. triglyceride (1-16:0, 2-16:1, 3-16:0) [endoplasmic reticulum membrane] SLIME rxn
   triglyceride (1-16:0, 2-16:1, 3-16:0) [endoplasmic reticulum membrane] => 0.80532 triglyceride backbone [endoplasmic reticulum membrane] + 0.512858 C16:0 chain [cytoplasm] + 0.254413 C16:1 chain [cytoplasm]
   Note: pseudo-reaction part of the SLIMEr formalism (PR #112); units in mg/gDWh

72. triglyceride (1-16:0, 2-18:1, 3-16:0) [endoplasmic reticulum membrane] SLIME rxn
   triglyceride (1-16:0, 2-18:1, 3-16:0) [endoplasmic reticulum membrane] => 0.833373 triglyceride backbone [endoplasmic reticulum membrane] + 0.512858 C16:0 chain [cytoplasm] + 0.282467 C18:1 chain [cytoplasm]
   Note: pseudo-reaction part of the SLIMEr formalism (PR #112); units in mg/gDWh

73. triglyceride (1-16:1, 2-16:1, 3-16:0) [endoplasmic reticulum membrane] SLIME rxn
   triglyceride (1-16:1, 2-16:1, 3-16:0) [endoplasmic reticulum membrane] => 0.803304 triglyceride backbone [endoplasmic reticulum membrane] + 0.256429 C16:0 chain [cytoplasm] + 0.508826 C16:1 chain [cytoplasm]
   Note: pseudo-reaction part of the SLIMEr formalism (PR #112); units in mg/gDWh

74. triglyceride (1-16:1, 2-18:1, 3-16:0) [endoplasmic reticulum membrane] SLIME rxn
   triglyceride (1-16:1, 2-18:1, 3-16:0) [endoplasmic reticulum membrane] => 0.831358 triglyceride backbone [endoplasmic reticulum membrane] + 0.256429 C16:0 chain [cytoplasm] + 0.254413 C16:1 chain [cytoplasm] + 0.282467 C18:1 chain [cytoplasm]
   Note: pseudo-reaction part of the SLIMEr formalism (PR #112); units in mg/gDWh

75. triglyceride (1-18:0, 2-16:1, 3-16:0) [endoplasmic reticulum membrane] SLIME rxn
   triglyceride (1-18:0, 2-16:1, 3-16:0) [endoplasmic reticulum membrane] => 0.833373 triglyceride backbone [endoplasmic reticulum membrane] + 0.256429 C16:0 chain [cytoplasm] + 0.254413 C16:1 chain [cytoplasm] + 0.284483 C18:0 chain [cytoplasm]
   Note: pseudo-reaction part of the SLIMEr formalism (PR #112); units in mg/gDWh

76. triglyceride (1-18:0, 2-18:1, 3-16:0) [endoplasmic reticulum membrane] SLIME rxn
   triglyceride (1-18:0, 2-18:1, 3-16:0) [endoplasmic reticulum membrane] => 0.861427 triglyceride backbone [endoplasmic reticulum membrane] + 0.256429 C16:0 chain [cytoplasm] + 0.284483 C18:0 chain [cytoplasm] + 0.282467 C18:1 chain [cytoplasm]
   Note: pseudo-reaction part of the SLIMEr formalism (PR #112); units in mg/gDWh

77. triglyceride (1-18:1, 2-16:1, 3-16:0) [endoplasmic reticulum membrane] SLIME rxn
   triglyceride (1-18:1, 2-16:1, 3-16:0) [endoplasmic reticulum membrane] => 0.831358 triglyceride backbone [endoplasmic reticulum membrane] + 0.256429 C16:0 chain [cytoplasm] + 0.254413 C16:1 chain [cytoplasm] + 0.282467 C18:1 chain [cytoplasm]
   Note: pseudo-reaction part of the SLIMEr formalism (PR #112); units in mg/gDWh

78. triglyceride (1-18:1, 2-18:1, 3-16:0) [endoplasmic reticulum membrane] SLIME rxn
   triglyceride (1-18:1, 2-18:1, 3-16:0) [endoplasmic reticulum membrane] => 0.859411 triglyceride backbone [endoplasmic reticulum membrane] + 0.256429 C16:0 chain [cytoplasm] + 0.564934 C18:1 chain [cytoplasm]
   Note: pseudo-reaction part of the SLIMEr formalism (PR #112); units in mg/gDWh

79. triglyceride (1-16:0, 2-16:1, 3-16:1) [endoplasmic reticulum membrane] SLIME rxn
   triglyceride (1-16:0, 2-16:1, 3-16:1) [endoplasmic reticulum membrane] => 0.803304 triglyceride backbone [endoplasmic reticulum membrane] + 0.256429 C16:0 chain [cytoplasm] + 0.508826 C16:1 chain [cytoplasm]
   Note: pseudo-reaction part of the SLIMEr formalism (PR #112); units in mg/gDWh

80. triglyceride (1-16:0, 2-18:1, 3-16:1) [endoplasmic reticulum membrane] SLIME rxn
   triglyceride (1-16:0, 2-18:1, 3-16:1) [endoplasmic reticulum membrane] => 0.831358 triglyceride backbone [endoplasmic reticulum membrane] + 0.256429 C16:0 chain [cytoplasm] + 0.254413 C16:1 chain [cytoplasm] + 0.282467 C18:1 chain [cytoplasm]
   Note: pseudo-reaction part of the SLIMEr formalism (PR #112); units in mg/gDWh

81. triglyceride (1-16:1, 2-16:1, 3-16:1) [endoplasmic reticulum membrane] SLIME rxn
   triglyceride (1-16:1, 2-16:1, 3-16:1) [endoplasmic reticulum membrane] => 0.801288 triglyceride backbone [endoplasmic reticulum membrane] + 0.763239 C16:1 chain [cytoplasm]
   Note: pseudo-reaction part of the SLIMEr formalism (PR #112); units in mg/gDWh

82. triglyceride (1-16:1, 2-18:1, 3-16:1) [endoplasmic reticulum membrane] SLIME rxn
   triglyceride (1-16:1, 2-18:1, 3-16:1) [endoplasmic reticulum membrane] => 0.829342 triglyceride backbone [endoplasmic reticulum membrane] + 0.508826 C16:1 chain [cytoplasm] + 0.282467 C18:1 chain [cytoplasm]
   Note: pseudo-reaction part of the SLIMEr formalism (PR #112); units in mg/gDWh

83. triglyceride (1-18:0, 2-16:1, 3-16:1) [endoplasmic reticulum membrane] SLIME rxn
   triglyceride (1-18:0, 2-16:1, 3-16:1) [endoplasmic reticulum membrane] => 0.831358 triglyceride backbone [endoplasmic reticulum membrane] + 0.508826 C16:1 chain [cytoplasm] + 0.284483 C18:0 chain [cytoplasm]
   Note: pseudo-reaction part of the SLIMEr formalism (PR #112); units in mg/gDWh

84. triglyceride (1-18:0, 2-18:1, 3-16:1) [endoplasmic reticulum membrane] SLIME rxn
   triglyceride (1-18:0, 2-18:1, 3-16:1) [endoplasmic reticulum membrane] => 0.859411 triglyceride backbone [endoplasmic reticulum membrane] + 0.254413 C16:1 chain [cytoplasm] + 0.284483 C18:0 chain [cytoplasm] + 0.282467 C18:1 chain [cytoplasm]
   Note: pseudo-reaction part of the SLIMEr formalism (PR #112); units in mg/gDWh

85. triglyceride (1-18:1, 2-16:1, 3-16:1) [endoplasmic reticulum membrane] SLIME rxn
   triglyceride (1-18:1, 2-16:1, 3-16:1) [endoplasmic reticulum membrane] => 0.829342 triglyceride backbone [endoplasmic reticulum membrane] + 0.508826 C16:1 chain [cytoplasm] + 0.282467 C18:1 chain [cytoplasm]
   Note: pseudo-reaction part of the SLIMEr formalism (PR #112); units in mg/gDWh

86. triglyceride (1-18:1, 2-18:1, 3-16:1) [endoplasmic reticulum membrane] SLIME rxn
   triglyceride (1-18:1, 2-18:1, 3-16:1) [endoplasmic reticulum membrane] => 0.857395 triglyceride backbone [endoplasmic reticulum membrane] + 0.254413 C16:1 chain [cytoplasm] + 0.564934 C18:1 chain [cytoplasm]
   Note: pseudo-reaction part of the SLIMEr formalism (PR #112); units in mg/gDWh

87. triglyceride (1-16:0, 2-16:1, 3-18:0) [endoplasmic reticulum membrane] SLIME rxn
   triglyceride (1-16:0, 2-16:1, 3-18:0) [endoplasmic reticulum membrane] => 0.833373 triglyceride backbone [endoplasmic reticulum membrane] + 0.256429 C16:0 chain [cytoplasm] + 0.254413 C16:1 chain [cytoplasm] + 0.284483 C18:0 chain [cytoplasm]
   Note: pseudo-reaction part of the SLIMEr formalism (PR #112); units in mg/gDWh

88. triglyceride (1-16:0, 2-18:1, 3-18:0) [endoplasmic reticulum membrane] SLIME rxn
   triglyceride (1-16:0, 2-18:1, 3-18:0) [endoplasmic reticulum membrane] => 0.861427 triglyceride backbone [endoplasmic reticulum membrane] + 0.256429 C16:0 chain [cytoplasm] + 0.284483 C18:0 chain [cytoplasm] + 0.282467 C18:1 chain [cytoplasm]
   Note: pseudo-reaction part of the SLIMEr formalism (PR #112); units in mg/gDWh

89. triglyceride (1-16:1, 2-16:1, 3-18:0) [endoplasmic reticulum membrane] SLIME rxn
   triglyceride (1-16:1, 2-16:1, 3-18:0) [endoplasmic reticulum membrane] => 0.831358 triglyceride backbone [endoplasmic reticulum membrane] + 0.508826 C16:1 chain [cytoplasm] + 0.284483 C18:0 chain [cytoplasm]
   Note: pseudo-reaction part of the SLIMEr formalism (PR #112); units in mg/gDWh

90. triglyceride (1-16:1, 2-18:1, 3-18:0) [endoplasmic reticulum membrane] SLIME rxn
   triglyceride (1-16:1, 2-18:1, 3-18:0) [endoplasmic reticulum membrane] => 0.859411 triglyceride backbone [endoplasmic reticulum membrane] + 0.254413 C16:1 chain [cytoplasm] + 0.284483 C18:0 chain [cytoplasm] + 0.282467 C18:1 chain [cytoplasm]
   Note: pseudo-reaction part of the SLIMEr formalism (PR #112); units in mg/gDWh

91. triglyceride (1-18:0, 2-16:1, 3-18:0) [endoplasmic reticulum membrane] SLIME rxn
   triglyceride (1-18:0, 2-16:1, 3-18:0) [endoplasmic reticulum membrane] => 0.861427 triglyceride backbone [endoplasmic reticulum membrane] + 0.254413 C16:1 chain [cytoplasm] + 0.568965 C18:0 chain [cytoplasm]
   Note: pseudo-reaction part of the SLIMEr formalism (PR #112); units in mg/gDWh

92. triglyceride (1-18:0, 2-18:1, 3-18:0) [endoplasmic reticulum membrane] SLIME rxn
   triglyceride (1-18:0, 2-18:1, 3-18:0) [endoplasmic reticulum membrane] => 0.889481 triglyceride backbone [endoplasmic reticulum membrane] + 0.568965 C18:0 chain [cytoplasm] + 0.282467 C18:1 chain [cytoplasm]
   Note: pseudo-reaction part of the SLIMEr formalism (PR #112); units in mg/gDWh

93. triglyceride (1-18:1, 2-16:1, 3-18:0) [endoplasmic reticulum membrane] SLIME rxn
   triglyceride (1-18:1, 2-16:1, 3-18:0) [endoplasmic reticulum membrane] => 0.859411 triglyceride backbone [endoplasmic reticulum membrane] + 0.254413 C16:1 chain [cytoplasm] + 0.284483 C18:0 chain [cytoplasm] + 0.282467 C18:1 chain [cytoplasm]
   Note: pseudo-reaction part of the SLIMEr formalism (PR #112); units in mg/gDWh

94. triglyceride (1-18:1, 2-18:1, 3-18:0) [endoplasmic reticulum membrane] SLIME rxn
   triglyceride (1-18:1, 2-18:1, 3-18:0) [endoplasmic reticulum membrane] => 0.887465 triglyceride backbone [endoplasmic reticulum membrane] + 0.284483 C18:0 chain [cytoplasm] + 0.564934 C18:1 chain [cytoplasm]
   Note: pseudo-reaction part of the SLIMEr formalism (PR #112); units in mg/gDWh

95. triglyceride (1-16:0, 2-16:1, 3-18:1) [endoplasmic reticulum membrane] SLIME rxn
   triglyceride (1-16:0, 2-16:1, 3-18:1) [endoplasmic reticulum membrane] => 0.831358 triglyceride backbone [endoplasmic reticulum membrane] + 0.256429 C16:0 chain [cytoplasm] + 0.254413 C16:1 chain [cytoplasm] + 0.282467 C18:1 chain [cytoplasm]
   Note: pseudo-reaction part of the SLIMEr formalism (PR #112); units in mg/gDWh